Possible Homo sapiens genes, matched automatically to the figure's text: SMAD4, SMAD2, SMAD3, TGFB2

Caption: Schematic showing the role of CNPase/Notch signalling pathway in modulating EMT and fibrosis. During the EMT process, CNPase activates EMT through the canonical Notch signalling pathway. After ligand binding, the Notch receptor is cleaved by γ‐secretase, and NICD is released and subsequently translocates into the nucleus to regulate the expression of downstream target genes, leading to EMT and fibrosis. During this process, CNPase can target the regulation of Notch‐1 to upregulate Notch signalling pathway activity, thus promoting EMT and fibrosis. Moreover, DAPT, a specific inhibitor of the Notch pathway, can reverse EMT and fibrosis
Paper: 2',3'‐Cyclic‐nucleotide 3'‐phosphodiesterase contributes to epithelial‐mesenchymal transition of lens epithelial cells through the notch signalling pathway. Yue Li, et al. Cell Prolif. 2019 Nov;52(6):e12707. PMC6869463, F6
Pathway figure: Schematic showing the role of CNPase/Notch signalling pathway in modulating EMT and fibrosis
